Wnt signaling pathway with and without ligand binding and APC mutations
Colon cancer stem cells: Potential target for the treatment of colorectal cancer. Riya Gupta, et al. Cancer Biol Ther. 2019;20(8):1068-1082. PMC6606008, F3

Wnt signaling pathway with and without ligand binding and APC mutations. β-catenin is a protein kept under low cytoplasmic concentration by the destruction complex mainly regulating the Wnt pathway. The destruction complex consists of the tumor suppressor protein adenomatous polyposis coli (APC); casein kinase 1 (CK1) and glycogen synthase kinase 3b (GSK3-b); and Axin2, which scaffold the complex together. The membrane receptor complex is formed by frizzled (Fzd) and low-density lipoprotein receptor–related protein 5/6 (LRP5/6). In the absence of Wnt ligands, this membrane receptor complex is not engaged. Thereafter, CK1 and GSK3-b phosphorylate β-catenin at specific serine and threonine residues and leads to priming of its recognition by the U3 ubiquitin ligase β-transducin repeat-containing protein (β-TRCP). As a consequence, β-catenin is ubiquitinated and targeted for proteosomal degradation. Gene transcription is actively repressed in the nucleus as TCF transcription factors are bound to corepressor (Groucho). In the presence of Wnt ligands, they bind to Fzd and LRP5/6 coreceptors and trigger the formation of Dvl-Fzd complex. Also, it leads to phosphorylation of LRP by GSK3-b. The destruction complex is dissolved as this phosphorylation recruits the scaffolding protein Axin2 to the coreceptors. As a result, β-catenin stabilization occurs and can therefore accumulate in the cytosol. Subsequently, β-catenin translocates in the nucleus where it converts TCF into a transcriptional activator. This step is mediated by the displacement of the Groucho protein and recruitment of coactivators that include CBP, BCL9, and PYG. This recruitment ensures efficient transcription of genes that are important regulators of stem cell fate (LGR5, ASCL2), cell proliferation (C-MYC), and also, negative regulators of the pathway (Axin2). In CRC, truncating mutations in APC are frequently observed. In such mutations, there is inefficient targeting of β-catenin for degradation as the destruction complex is not properly formed. Therefore, even in the absence of external signal, β-catenin can accumulate and form active transcription factor complexes with TCF proteins in the nucleus.

Automatic matches of the figure's words to Homo sapiens gene names (unchecked): APC, CAT, LAP
